A KEGG ortholog group

Functional classification
  KEGG Orthology (KO) > Brite Hierarchies > Protein families: metabolism > Peptidases and inhibitors
  Peptidases and inhibitors > Peptidase inhibitors > Family I17: WAP-type family

This ortholog is WAP four-disulfide core domain protein 12.
KEGG ortholog K23641
Symbol: WFDC12

Genes in model organisms
  Homo sapiens (human): WFDC12
  Mus musculus (house mouse): Wfdc12
  Rattus norvegicus (rat): Wfdc12

Cross-references
  GO: 0004867

References
  Lundwall A and Clauss A. Identification of a novel protease inhibitor gene that is highly expressed in the prostate. Biochem Biophys Res Commun 290:452-6 (2002) PMID:11779191
